Autophagy induced via cGAS-STING and its signaling pathway
Autophagy induced by STING, an unnoticed and primordial function of cGAS. Junjie Yang, et al. Cell Mol Immunol. 2019 Aug;16(8):683-684. PMC6804657, F1

Autophagy induced via cGAS-STING and its signaling pathway. a Exogenously or endogenously damaged dsDNA stimulates cGAS to produce cGAMP. cGAMP binds to STING, and the cGAMP-STING complex recruits SAR1 and SEC24C to form the COP-ll complex. The COP-ll complex translocates from the ER to ERGIC. b The ERGIC serves as a membrane source for LC3 lipidation, which is dependent on WIPI2. LC3-positive membranes enclose dsDNA, bacteria or viruses and form autophagosomes. c The autophagosome transferred to the lysosome is digested by various enzymes

Text mining of the figure suggests these Homo sapiens genes: SEC24C, CGAS, WIPI2, AMN
